Type: protein
Organism: Homo sapiens

Curated causal relations that act on it:
- calcium(2+) (small molecule) up-regulates [this protein] by chemical activation.
  Evidence (PMID 22944199; Homo sapiens): Non-canonical Wnt/Ca2+ pathway has also been implicated in multiple functions including cell adhesion and cell movements during gastrulation. In this signaling cascade, binding of Wnt to the Fzd receptor leads to the release of intracellular Ca2+, a process which is mediated through heterotrimeric G proteins, PLC (phospholipase C) and CamKII (calcium-calmodulin-dependent kinae II) as well as PKC (protein kinase C). The increased intracellular Ca2+ concentration also activates the calcineurin phosphatase, leading to activation of the transcription factor NFAT (nuclear factor of activated T cell).

Regulated entity: CAMK2G
Identifier: Q13555
Protein name: Calcium/calmodulin-dependent protein kinase type II subunit gamma